18-hydroxyoctadecanoate (cpd34514) in ModelSEED biochemistry

formula C18H35O3, charge -1, mass 299.473; SMILES O=C([O-])CCCCCCCCCCCCCCCCCO; InChIKey VLHZUYUOEGBBJB-UHFFFAOYSA-M

Synonyms: 18-hydroxystearate; omega-hydroxyoctadecanoate; omega-hydroxystearate

MetaCyc CPD-17640; ChEBI 86046

Formed in:
- O2 + ocdca + Reduced flavin <=> H2O + H+ + Flavin + 18-hydroxyoctadecanoate (rxn40915, EC 1.14.14.80)
- O2 + ocdca + reduced [NADPH--hemoprotein reductase] <=> H2O + H+ + 18-hydroxyoctadecanoate + oxidized [NADPH--hemoprotein reductase] (rxn52264)
Consumed in:
- ATP + CoA + 18-hydroxyoctadecanoate <=> PPi + AMP + 18-hydroxy-octadecanoyl-CoA (rxn43195)